Target: PXT1
Organism: Homo sapiens
Identifier: Q8NFP0
Protein name: Peroxisomal testis-specific protein 1

Regulation collected from pathway and interaction resources:
1. FOXP3 (Forkhead box protein P3) regulates transcription of PXT1 [HTRIdb; PMID 20554955]

Intercellular roles and location: intracellular, transmembrane